TMEM249 (Homo sapiens): relations recorded in Comparative Toxicogenomics Database

TMEM249 is affected by aristolochic acid A [PMID 33212167]; benzo[a]pyrene [PMID 27901495]; gold molecular entity [PMID 34973136]; polychlorobiphenyl [PMID 21334430]; rotenone [PMID 29955902]; silicon dioxide [PMID 25895662]; valproic acid [PMID 29154799].